Pathway figure: Brain-derived neurotrophic factor (BDNF) mediation in the anti-inflammatory and neuroprotective response of Alpha-melanocyte-stimulating hormone/melanocortin 4 receptor Alpha-MSH/MC4R against damage produced by excessive alcohol consumption
Paper: Activation of Melanocortin-4 Receptor Inhibits Both Neuroinflammation Induced by Early Exposure to Ethanol and Subsequent Voluntary Alcohol Intake in Adulthood in Animal Models: Is BDNF the Key Mediator?. Osvaldo Flores-Bastías, et al. Front Cell Neurosci. 2020;14:5. PMC6997842, F1
Automatic matches of the figure's words to Homo sapiens gene names (unchecked): BAD, BDNF, IL1B
Automatic matches of the figure's words to Mus musculus gene names (unchecked): Ltp, Bad, Bdnf

Caption: Brain-derived neurotrophic factor (BDNF) mediation in the anti-inflammatory and neuroprotective response of α-melanocyte-stimulating hormone/melanocortin 4 receptor α-MSH/MC4R against damage produced by excessive alcohol consumption. Ethanol intake increases hepatic tumor necrosis factor-α (TNF-α) release into the blood (1); TNF-α is then transported across the blood-brain-barrier to glial cells and signals through Tumor necrosis factor receptor/Nuclear factor-κB (TNFR/NF-κB), inducing the expression of inflammation mediators such as IL-1β, IL-6 and TNF-α itself (2); these proinflammatory cytokines produce neuronal damage and reduce neurogenesis. The glial-secreted TNF-α binds to TNFR, creating an activation loop that potentiates the initial neuroinflammation response (3). Additionally, ethanol-generated reactive oxygen species (ROS) activates NF-κB directly, exacerbating the inflammatory damage (4). α-MSH/MC4R signaling induces BDNF expression (5), and BDNF inhibits NF-κB activity (6) thus inhibiting the neuroinflammatory response. In addition, BDNF secreted by glial cells acts in neurons through its TrkB receptor (7), signaling through MAPK/ERK and PLCγ/IP3 pathways (8) which in turn activate CREB, leading to increased neurogenesis and enhanced long-term potentiation (LTP). Additionally, BDNF/TrkB signaling activates PI3K/Akt pathway which inhibits the pro-apoptotic protein Bad, increasing neuronal survival (9). Ethanol decreases the activity of the central melanocortins system, reducing α-MSH levels and therefore MC4R activity (10); thereby, BDNF expression is downregulated averting its anti-inflammatory and neuroprotective activities.
